Text mining of the figure suggests these Homo sapiens genes: LHB, INS, LHCGR, INSR, DENND1A, RAB5B, GATA6, HSD3B2, CYP17A1, CYP11A1

Caption: IPA Network. Ingenuity pathway analyses suggest a common network among miR-130b-3p and PCOS GWAS candidate genes DENND1A, LHCGR, and RAB5B and various signaling pathways in normal and PCOS theca cells that regulate androgen biosynthesis. We present a diagram of the resulting IPA network among miR-130b-3p, DENND1A (dark purple), and the two other PCOS GWAS candidates (i.e., LHCGR and RAB5B) and the signaling component MAPK1, which were predicted to be targets of miR-130b-3p and were previously reported to contribute to a PCOS theca cell phenotype. IPA core pathway and network analyses also identified several signaling pathway components [protein kinase A (Pka) and phosphatidylinositol 3-kinase (PI3K)]; transcription factors (GATA4/6), previously reported to be associated with augmented CYP17A1, CYP11A1, and HSD3B2 gene expression (red); and excess androgen production in PCOS theca cells. The resulting theca cell cellular network provides an illustration of the possible mechanism(s) by which decreased miR-130b-3p in PCOS theca cells may mediate the PCOS GWAS candidates DENND1A, LHCGR, and RAB5B, in addition to their associated signaling components and transcription factors, resulting in increased CYP17A1, CYP11A1, and 3β-hydroxysteroid dehydrogenase (HSD3B2) gene expression and hyperandrogenism in PCOS theca cells. INS, insulin; LHB, luteinizing hormone β.
Paper: miRNA Profiling Reveals miRNA-130b-3p Mediates DENND1A Variant 2 Expression and Androgen Biosynthesis. Jan M McAllister, et al. Endocrinology. 2019 Aug;160(8):1964-1981. PMC6656421, F8
Pathway figure: IPA Network
